Complex: NUBP1-NUBP2 iron-sulfur cluster assembly scaffold complex
Organism: Homo sapiens
Complex Portal accession: CPX-2823
Also called: NUBP1-NUBP2 Fe-S cluster assembly scaffold complex
Assembly: Heterotetramer

Scaffold complex that assembles nascent FeS clusters as part of the iron-sulfur cluster (ISC)/cytosolic iron–sulfur protein assembly (CIA) assembly system, which generates and inserts [4Fe-4S] (CHEBI:49883) clusters to both cytosolic and nuclear Fe/S proteins. Assembly of a [4Fe-4S] cluster requires interaction with the BOLA2-GLRX3 iron-sulfur cluster assembly complex (CPX-6861).

Properties: NUBP1 and NUBP2 bind two stable clusters in the N-termini of NUBP1 and two labile, bridging clusters between subunits of the NUBP1-NUBP2 heterotetramer.

Gene Ontology: iron-sulfur cluster assembly (GO:0016226); iron-sulfur cluster assembly complex (GO:1990229); cytoplasm (GO:0005737)

Components:
- tetra-mu3-sulfido-tetrairon (CHEBI:49883), 4 copies
- NUBP1 (Cytosolic Fe-S cluster assembly factor NUBP1, UniProt P53384), 2 copies
- NUBP2 (Cytosolic Fe-S cluster assembly factor NUBP2, UniProt Q9Y5Y2), 2 copies

Evidence: physical interaction evidence used in manual assertion (ECO:0000353); intact:EBI-30851142
References: PMID 18573874